Pathway: 3',5'-cyclic di-GMP biosynthesis
Organism: Shigella sonnei (strain Ss046)

Class: Purine metabolism

Member: Probable diguanylate cyclase DgcQ, gene dgcQ (SSON_2013), UniProt Q3Z0N3, EC 2.7.7.65
  2 GTP = 3',3'-c-di-GMP + 2 diphosphate [RHEA:24898]
  Cofactors: Mg(2+)
  Location: Cell inner membrane; Multi-pass membrane protein
  Evidence for the pathway: by similarity
Member: Diguanylate cyclase DosC, gene dosC (SSON_1634), UniProt Q3Z1N3, EC 2.7.7.65
  2 GTP = 3',3'-c-di-GMP + 2 diphosphate [RHEA:24898]
  Cofactors: heme, Mg(2+)
  Function: Globin-coupled heme-based oxygen sensor protein displaying diguanylate cyclase (DGC) activity in response to oxygen availability. Thus, catalyzes the synthesis of cyclic diguanylate (c-di-GMP) via the condensation of 2 GTP molecules. Cyclic-di-GMP is a second messenger which controls cell surface-associated traits in bacteria (By similarity).
